Reaction: Caldesmon + phosphate = Caldesmon phosphate + H2O
Not balanced or not checked.
Compounds:
- Caldesmon (MNXM16501; keggC:C00759)
- phosphate (MNXM9; chebi:43474), HO4P, charge -2, SMILES [H]OP(=O)([O-])[O-]
- Caldesmon phosphate (MNXM732435; seedM:cpd11800)
- H2O (WATER; mnx:WATER), H2O, charge 0, SMILES [H]O[H]

The same reaction in each source database:
- ModelSEED: H2O + Caldesmon phosphate = Phosphate + Caldesmon

Names: Caldesmon-phosphate phosphohydrolase; R02885; caldesmon-phosphatase
EC numbers: 3.1.3.55 (caldesmon-phosphatase)
Source identifiers: ModelSEED rxn06270
MetaNetX MNXR147897
